SEED subsystem: Mevalonate Branch of Isoprenoid Biosynthesis

Functional roles, each with the reactions it catalyses.

Acetyl-CoA acetyltransferase (EC 2.3.1.9)
  2 Acetyl-CoA <=> CoA + Acetoacetyl-CoA (rxn00178)
  Acetyl-CoA + Butyryl-CoA <=> CoA + 3-Oxohexanoyl-CoA (rxn00874)
Hydroxymethylglutaryl-CoA synthase (EC 2.3.3.10)
  H2O + Acetyl-CoA + Acetoacetyl-CoA => CoA + H+ + HMG-CoA (rxn01454)
3-hydroxy-3-methylglutaryl-coenzyme A reductase (EC 1.1.1.34)
  2 NADP + CoA + Mevalonic acid <=> 2 NADPH + 2 H+ + HMG-CoA (rxn01501)
Mevalonate kinase (EC 2.7.1.36)
  ATP + Mevalonic acid <=> ADP + H+ + 5-phosphomevalonate (rxn01607)
Phosphomevalonate kinase (EC 2.7.4.2)
  ATP + H+ + 5-phosphomevalonate <=> ADP + 5-diphosphomevalonate (rxn02322)
Diphosphomevalonate decarboxylase (EC 4.1.1.33)
  ATP + 5-diphosphomevalonate => ADP + Phosphate + CO2 + H+ + Isopentenyldiphosphate (rxn00829)

Class: Fatty Acids, Lipids, and Isoprenoids > Isoprenoids